MNXR147840: amine N-methyltransferase

Reaction: S-adenosyl-L-homocysteine (MNXM1102167) + a methylated amine (MNXM737179) = S-adenosyl-L-methionine (MNXM1363767) + an amine (MNXM735855)
Not balanced or not checked.
Compounds:
- S-adenosyl-L-homocysteine (MNXM1102167; chebi:57856), C14H20N6O5S, charge 0, SMILES NC1=NC=NC2=C1N=CN2[C@@H]1O[C@H](CSCC[C@H]([NH3+])C(=O)[O-])[C@@H](O)[C@H]1O
- a methylated amine (MNXM737179; metacycM:A-METHYLATED-AMINE), CH3N*3, charge 1, SMILES [*][N+]([*])([*])C
- S-adenosyl-L-methionine (MNXM1363767; chebi:59789), C15H23N6O5S, charge 1, SMILES C[S+](CC[C@H]([NH3+])C(=O)[O-])C[C@H]1O[C@@H](N2C=NC3=C2N=CN=C3N)[C@H](O)[C@@H]1O
- an amine (MNXM735855; metacycM:All-Amines), N*4, charge 1, SMILES [*][N+]([*])([*])[*]
EC numbers: 2.1.1.49 (amine N-methyltransferase)

The same reaction in each source database:
- MetaCyc AMINE-N-METHYLTRANSFERASE-RXN: S-adenosyl-L-methionine + an amine => S-adenosyl-L-homocysteine + a methylated amine
